Pathway figure: Biosynthetic pathway of rutin
Paper: Identification and tissue-specific expression of rutin biosynthetic pathway genes in Capparis spinosa elicited with salicylic acid and methyl jasmonate. Farzad Kianersi, et al. Sci Rep. 2020;10:8884. PMC7264309, F1

Caption: The biosynthetic pathway of rutin. Enzyme genes that have been identified in Capparis spinosa, are marked with a blue line around them. Phenylalanine ammonium lyase (PAL), cinnamic acid 4-hydroxylase (C4H), 4-coumarate-CoA ligase (4CL), chalcone synthase (CHS), chalcone isomerase (CHI), flavanone-3-hydroxylase (F3H), flavonoid-3′-hydroxylase (F3′H), flavonol synthase (FLS), flavonoid 3-O-glucosyltransferase (UFGT), flavonol-3-O-glucoside L-rhamnosyltransferase (RT).
